MNXR151786: D-lactate dehydrogenase (cytochrome c-553)

Reaction: (R)-lactate (MNXM1371362) + 2 an oxidized cytochrome c-553 (MNXM731960) = 2 H(+) (MNXM1) + pyruvate (MNXM23) + 2 a reduced cytochrome c-553 (MNXM731961)
Mass and charge balanced.
EC numbers: 1.1.2.5 (D-lactate dehydrogenase (cytochrome c-553))

The same reaction in each source database:
- MetaCyc 1.1.2.5-RXN: (R)-lactate + 2 an oxidized cytochrome c-553 => pyruvate + 2 a reduced cytochrome c-553 + 2 H+
